Possible Homo sapiens genes, matched automatically to the figure's text: TG, CCL2, TLR4, MYD88

Caption: Schematic representation of the mechanistic link between MASLD-induced hepatic stress and pancreatic β-cell dysfunction contributing to hyperglycemia. In MASLD, lipid accumulation in hepatocytes leads to ER stress, mitochondrial dysfunction, and ROS production. These stress responses trigger the release of DAMPs, LPS, FFAs, and cholesterol crystals, activating Kupffer cells via the TLR4–MyD88–NF-κB pathway. Activated Kupffer cells secrete pro-inflammatory cytokines (IL-1β, TNF-α, IL-6), which circulate systemically and induce inflammation in pancreatic islets. Infiltrating macrophages in the islets release cytokines (e.g., TNF-α, IL-1β), impairing β-cell function. Concurrently, intestinal L-cell-derived GLP-1 signaling is blunted due to GLP-1 receptor downregulation and reduced cAMP signaling in β-cells, leading to impaired Ca²+-dependent insulin exocytosis. The combined effects result in diminished glucose-stimulated insulin secretion (GSIS) and contribute to hyperglycemia
Paper: Metabolic dysfunction associated fatty liver disease and type 2 diabetes: pathophysiological links, epidemiological trends, and clinical implications. Mohammad Sarif Mohiuddin, et al. Front Endocrinol (Lausanne). 2025;16(NA). PMC12597808, F3
Pathway figure: Mechanistic link between MASLD-induced hepatic stress and pancreatic Beta-cell dysfunction contributing to hyperglycemia
